A biosynthetic gene cluster
Organism: Moorena bouillonii bAprat14 (NCBI taxon 2530358)
Biosynthetic class: PKS; NRPS, Type I
Locus: MG890637.1. Evidence linking the locus to the compound: Enzymatic assays
Annotation: completeness unknown, quality questionable.

Genes, in cluster order
- QBM78305.1: ISAs 1 family transposase
- QBM78306.1: membrane protein
- QBM78303.1: hypothetical protein
- aprA (QBM78304.1): polyketide synthase. predicted role: biosynthetic, additional; domain order cMT - PKS_PP
- aprB (QBM78307.1): polyketide synthase. predicted role: biosynthetic; domain order PKS_KS(Trans-AT-KS) - PKS_AT - PKS_KR - PKS_PP - PKS_PP - PKS_KS(Hybrid-KS) - PKS_AT - ACP_beta - ACP_beta
- aprC (QBM78308.1): acyl carrier protein. predicted role: biosynthetic, additional; domain order PP-binding
- aprD (QBM78309.1): beta-ketoacyl synthase. predicted role: biosynthetic; domain order PKS_KS(Trans-AT-KS)
- aprE (QBM78310.1): HMG-CoA synthase-like enzyme. predicted role: biosynthetic, additional
- aprF (QBM78311.1): enoyl-CoA hydratase. predicted role: biosynthetic, additional; domain order ECH
- aprG (QBM78312.1): polyketide synthase. predicted role: biosynthetic; domain order ECH - PKS_ER - PKS_KS(Trans-AT-KS) - PKS_AT - PKS_DH2 - cMT - PKS_KR - PKS_PP
- aprH (QBM78313.1): non-ribosomal peptide synthatase. predicted role: biosynthetic; domain order Heterocyclization - AMP-binding - PCP

References: PMID 29701944, doi:10.1371/journal.pone.0018565, doi:10.1021/acs.orglett.3c00462, doi:10.1021/ja010453j

This cluster makes apratoxin A (MIBiG BGC0002542).

Compounds
- apratoxin A: C45H69N5O8S, 839.4867 Da; SMILES O[C@H](C[C@H](C)C[C@H](OC([C@H]1N2CCC1)=O)C(C)(C)C)[C@@H](C(SC3)=N[C@H]3/C=C(C(N[C@H](C(N(C)[C@H](C(N(C)[C@@H]([C@@H](C)CC)C2=O)=O)C)=O)CC(C=C4)=CC=C4OC)=O)\C)C; bioactivity: Cytotoxicity; structure evidence: Other (homology searches) [doi:10.1371/journal.pone.0018565]; Mass spectrometry [doi:10.1021/acs.orglett.3c00462]; NMR [doi:10.1021/acs.orglett.3c00462]; database ids npatlas:NPA012281